Curated chemical-gene interactions, Comparative Toxicogenomics Database
Organism: Canis lupus familiaris

Interactions in context:
- [the compound binds to and results in increased activity of AHR protein] which results in increased activity of CYP1A1 protein (PMID 24389113)

Compound: iprodione (MeSH C033148)
